Cholesterol, HDL
Homo sapiens, Comparative Toxicogenomics Database, MeSH D008076

Cholesterol, HDL results in decreased degradation of protein:
- NOS3 (PMID 12821261)

Cholesterol, HDL results in increased expression of protein:
- NOS3 (PMID 12094204)

Cholesterol, HDL results in increased activity of protein:
- PON1 (PMID 16128586)

Interactions in context:
- ABCA1 gene polymorphism affects the abundance of Cholesterol, HDL (PMID 16030523)
- [Pesticides results in decreased expression of ACHE protein] which results in decreased abundance of Cholesterol, HDL (PMID 23688862)
- 2-(4-morpholinyl)-8-phenyl-4H-1-benzopyran-4-one inhibits the reaction [Cholesterol, HDL results in increased phosphorylation of and results in increased activity of AKT1 protein] (PMID 12821261)
- 2-(4-morpholinyl)-8-phenyl-4H-1-benzopyran-4-one inhibits the reaction [[Cholesterol, HDL results in increased phosphorylation of and results in increased activity of AKT1 protein] which results in decreased degradation of NOS3 protein] (PMID 12821261)
- Cholesterol, HDL results in increased phosphorylation of and results in increased activity of AKT1 protein (PMID 12821261)
- [Cholesterol, HDL results in increased phosphorylation of and results in increased activity of AKT1 protein] which results in decreased degradation of NOS3 protein (PMID 12821261)
- ANGPTL4 protein polymorphism results in increased abundance of Cholesterol, HDL (PMID 28842503)
- Fatty Acids, Unsaturated affects the reaction [APOA1 promoter SNP affects the abundance of Cholesterol, HDL] (PMID 11756058)
- PON1 protein binds to [APOA1 protein binds to Cholesterol, HDL] (PMID 16128586)
- APOA4 gene polymorphism affects the abundance of Cholesterol, HDL (PMID 16030523)
- APOC3 gene polymorphism affects the abundance of Cholesterol, HDL (PMID 16030523)
- APOE gene polymorphism affects the abundance of Cholesterol, HDL (PMID 16030523)
- APOE gene polymorphism results in increased abundance of Cholesterol, HDL (PMID 17289397)
- [Bezafibrate results in decreased activity of CETP protein] affects the reaction [Bezafibrate results in increased abundance of Cholesterol, HDL] (PMID 12754275)
- CETP gene polymorphism affects the abundance of Cholesterol, HDL (PMID 16030523)
- [CETP polymorphism affects the susceptibility to Simvastatin] which affects the abundance of Cholesterol, HDL (PMID 17931083)
- CETP protein results in decreased abundance of Cholesterol, HDL (PMID 25914138)
- Teniposide promotes the reaction [CETP protein results in decreased abundance of Cholesterol, HDL] (PMID 25914138)
- LEPR polymorphism affects the abundance of Cholesterol, HDL (PMID 14625131)
- Dietary Fats affects the reaction [LIPC promoter SNP affects the abundance of Cholesterol, HDL] (PMID 12403660)
- LIPC gene polymorphism affects the abundance of Cholesterol, HDL (PMID 16030523)
- LIPC promoter SNP affects the abundance of Cholesterol, HDL (PMID 12403660)
- LPL gene polymorphism affects the abundance of Cholesterol, HDL (PMID 16030523)
- 2-(2-amino-3-methoxyphenyl)-4H-1-benzopyran-4-one inhibits the reaction [Cholesterol, HDL results in increased phosphorylation of and results in increased activity of MAPK1 protein] (PMID 12821261)
- Cholesterol, HDL results in increased phosphorylation of and results in increased activity of MAPK1 protein (PMID 12821261)
- 2-(2-amino-3-methoxyphenyl)-4H-1-benzopyran-4-one inhibits the reaction [Cholesterol, HDL results in increased phosphorylation of and results in increased activity of MAPK3 protein] (PMID 12821261)
- Cholesterol, HDL results in increased phosphorylation of and results in increased activity of MAPK3 protein (PMID 12821261)
- [Arsenic results in increased expression of and results in increased secretion of MMP9 protein] which results in decreased abundance of Cholesterol, HDL (PMID 26637202)
- Cholesterol, HDL inhibits the reaction [Lipopolysaccharides results in increased expression of MYD88 mRNA] (PMID 20972769)
- 2-(2-amino-3-methoxyphenyl)-4H-1-benzopyran-4-one inhibits the reaction [Cholesterol, HDL results in decreased degradation of NOS3 protein] (PMID 12821261)
- PLTP protein affects the abundance of Cholesterol, HDL (PMID 12754275)
- PON1 gene polymorphism affects the abundance of Cholesterol, HDL (PMID 16030523, 9699900)
- PON1 gene polymorphism affects the reaction [Atorvastatin results in increased abundance of Cholesterol, HDL] (PMID 16238680)
- PON1 gene polymorphism affects the reaction [Simvastatin results in increased abundance of Cholesterol, HDL] (PMID 16238680)
- PON1 gene SNP affects the reaction [Atorvastatin results in increased abundance of Cholesterol, HDL] (PMID 16238680)
- PON1 gene SNP affects the reaction [Simvastatin results in increased abundance of Cholesterol, HDL] (PMID 16238680)
- PON1 polymorphism affects the abundance of Cholesterol, HDL (PMID 23628180)
- PON1 protein affects the reaction [Atorvastatin results in increased abundance of Cholesterol, HDL] (PMID 16238680)
- PON1 protein affects the reaction [Simvastatin results in increased abundance of Cholesterol, HDL] (PMID 16238680)
- PON2 gene polymorphism affects the abundance of Cholesterol, HDL (PMID 16030523, 9699900)
- Cholesterol, HDL inhibits the reaction [Lipopolysaccharides results in increased activity of RELA protein] (PMID 20972769)
- Niacin promotes the reaction [SCARB1 protein results in increased export of Cholesterol, HDL] (PMID 21291703)
- SCARB1 protein results in increased export of Cholesterol, HDL (PMID 21291703)
- TNF gene polymorphism affects the abundance of Cholesterol, HDL (PMID 17823444)

Effects on cell and tissue processes:
- [1,12-benzoperylene affects cholesterol homeostasis] which results in decreased abundance of Cholesterol, HDL (PMID 37019984)
- [chrysene affects cholesterol homeostasis] which results in decreased abundance of Cholesterol, HDL (PMID 37019984)
- [[HECTD4 gene SNP affects the susceptibility to Ethanol] which results in decreased cholesterol homeostasis] which results in decreased abundance of Cholesterol, HDL, in Serum (PMID 35713687)
- [argan oil affects cholesterol metabolic process] which affects the abundance of Cholesterol, HDL, in Plasma (PMID 29130532)
- [gypenoside affects cholesterol metabolic process] which results in decreased abundance of Cholesterol, HDL, in Hepatocytes, Cell Line, Transformed (PMID 37604220)
- [gypenoside affects cholesterol metabolic process] which results in decreased abundance of Cholesterol, HDL, in Liver, Cell Line, Tumor (PMID 37604220)
- [[Industrial Waste results in increased abundance of Lead] which affects cholesterol metabolic process] which results in decreased abundance of Cholesterol, HDL, in Blood (PMID 39461408)
- [perfluorohexanesulfonic acid affects cholesterol metabolic process] which results in decreased abundance of Cholesterol, HDL, in Serum (PMID 34500361)
- 2-chloro-5-nitrobenzanilide inhibits the reaction [[triphenyl phosphate affects lipid metabolic process] which results in increased secretion of Cholesterol, HDL], in Placenta, Trophoblasts, Cell Line, Tumor, Extracellular Fluid (PMID 38450882)
- CD36 protein affects the reaction [[triphenyl phosphate affects lipid metabolic process] which results in increased secretion of Cholesterol, HDL], in Placenta, Trophoblasts, Cell Line, Tumor, Extracellular Fluid (PMID 38450882)
- [triphenyl phosphate affects lipid metabolic process] which results in increased secretion of Cholesterol, HDL, in Placenta, Trophoblasts, Cell Line, Tumor, Extracellular Fluid (PMID 38450882)
- [[[Vehicle Emissions results in increased abundance of Air Pollutants] which results in increased abundance of Nitrogen Dioxide] which results in increased negative regulation of cholesterol metabolic process] which results in decreased abundance of Cholesterol, HDL, in Serum (PMID 34417545)
- [[[Vehicle Emissions results in increased abundance of Air Pollutants] which results in increased abundance of Nitrogen Oxides] which results in increased negative regulation of cholesterol metabolic process] which results in decreased abundance of Cholesterol, HDL, in Serum (PMID 34417545)
- [perfluorodecanoic acid affects regulation of cholesterol biosynthetic process] which results in increased abundance of Cholesterol, HDL, in Plasma (PMID 29156323)
- [perfluorooctane sulfonic acid affects regulation of cholesterol biosynthetic process] which results in increased abundance of Cholesterol, HDL, in Plasma (PMID 29156323)
- [perfluorooctanoic acid affects regulation of cholesterol biosynthetic process] which results in increased abundance of Cholesterol, HDL, in Plasma (PMID 29156323)
- [MDCO-216 affects regulation of lipid metabolic process] which results in decreased abundance of Cholesterol, HDL, in Serum (PMID 27418968)
- [Air Pollutants affects regulation of metabolic process] which affects the abundance of Cholesterol, HDL, in Serum, Feces (PMID 38123012)
